Lipoprotein biosynthesis (signal peptide cleavage) in Chlorobaculum parvum (strain DSM 263 / NCIMB 8327) (Chlorobium vibrioforme subsp. thiosulfatophilum)

Class: Protein modification

Member: Lipoprotein signal peptidase, gene lspA (Cpar_1650), UniProt B3QQ42, EC 3.4.23.36
  Release of signal peptides from bacterial membrane prolipoproteins. Hydrolyzes -Xaa-Yaa-Zaa-|-(S,diacylglyceryl)Cys-, in which Xaa is hydrophobic (preferably Leu), and Yaa (Ala or Ser) and Zaa (Gly or Ala) have small, neutral side chains.
  Location: Cell inner membrane; Multi-pass membrane protein
  Function: This protein specifically catalyzes the removal of signal peptides from prolipoproteins.
  Evidence for the pathway: by sequence model
